fibrinogen gamma chain
KEGG ortholog K03905
Symbol: FGG

## Pathways
- IgSF CAM signaling (map04517)
- Integrin signaling (map04518)
- Complement and coagulation cascades (map04610)
- Platelet activation (map04611)
- Neutrophil extracellular trap formation (map04613)
- Staphylococcus aureus infection (map05150)
- Coronavirus disease - COVID-19 (map05171)

## Diseases
- Congenital fibrinogen deficiency (H00222)
- Inherited thrombophilia (H00223)

## Functional classification
- KEGG Orthology (KO) > Brite Hierarchies > Protein families: signaling and cellular processes > Exosome
- KEGG Orthology (KO) > Brite Hierarchies > Protein families: signaling and cellular processes > Glycosaminoglycan binding proteins
- Exosome > Exosomal proteins > Exosomal proteins of other body fluids (saliva and urine)
- Glycosaminoglycan binding proteins > Heparan sulfate / Heparin > Extracellular matrix molecules
- Glycosaminoglycan binding proteins > Hyaluronan > Extracellular matrix or blood plasma proteins

## Genes in model organisms
- Homo sapiens (human): FGG
- Mus musculus (house mouse): Fgg
- Rattus norvegicus (rat): Fgg
- Danio rerio (zebrafish): fgg

## References
- Imam AM et al. Isolation and characterisation of cDNA clones for the A alpha- and gamma-chains of human fibrinogen. Nucleic Acids Res 11:7427-34 (1983) PMID:6689067
- Mosesson MW. Fibrinogen and fibrin structure and functions. J Thromb Haemost 3:1894-904 (2005) doi:10.1111/j.1538-7836.2005.01365.x
- Smalberg JH et al. Fibrinogen gamma' and variation in fibrinogen gamma genes in the etiology of portal vein thrombosis. Thromb Haemost 109:558-60 (2013) doi:10.1160/TH12-08-0632
